Pathway figure: Protein interaction network for 105 DAPs listed in
Paper: Quantitative Proteomics Reveals the Beneficial Effects of Low Glucose on Neuronal Cell Survival in an in vitro Ischemic Penumbral Model. Hua Li, et al. Front Cell Neurosci. 2020;14:272. PMC7491318, Figure 11
Candidate Homo sapiens genes, from OCR of the figure and alias matching: CDC20, SPC24, TXNDC15, CKS2, PLIN2, POLDIP3, ARMCX2, NUSAP1, CD109, EDF1, PLOD2, TMSB10, CENPE, GBE1, PLOD1, FAM162A, ZWINT, CPQ, DNAJB1, CHTF18, P4HA2, UCK2, GAS1, PCOLCE, GLIPR2, NOSIP, NDRG1, PDK1, MRFAP1, DDR2, HIGD1A, FADS3, TSEN15, RCN3, MMP14, POLR2G, POLR2I, POLR2A, EFEMP2, SDF4, GRB10, SLC38A4, GYS1, PTGS2, POLR2B, SIK3, SERPINF1, HMOX1, COL1A1, SERF2, GNG10, DCAF13, EN1, AXL, C4B, JAK1, NDUFC2, COXFA4, GNL2, CTSL, TAF9, NSA2, PUM3, KDM4A, SPARC, CIRBP, RNF181, RASSF1, EIF1, SDCBP, PHLDA3, PNO1, SLC38A2, EIF1B, ABCF3, DHRS1, HMCES

Caption: Protein interaction network for 105 DAPs listed in . The interaction network was obtained using the STRING database http://string-db.org/ with a PPI enrichment p < 1.0 × 10−16. Clustered proteins were indicated by different colors. Categories of pyrimidine and purine metabolism and PI3K-Akt signaling pathway were assigned from functional KEGG pathway analysis, while extracellular matrix organization, inflammatory response, cell division, and cell cycle, and ribonucleoprotein complex biogenesis were from GO term enrichment.
